MNXR166629: R09546

Reaction: germacra-1(10),4,11(13)-trien-12-ol (MNXM1831) + NADP(+) (MNXM5) = H(+) (MNXM1) + germacra-1(10),4,11(13)-trien-12-al (MNXM2678) + NADPH (MNXM738702)
Mass and charge balanced.
Compounds:
- germacra-1(10),4,11(13)-trien-12-ol (MNXM1831; chebi:62090), C15H24O, charge 0, SMILES C=C(CO)[C@H]1C/C=C(\C)CC/C=C(\C)CC1
- NADP(+) (MNXM5; chebi:58349), C21H25N7O17P3, charge -3, SMILES NC(=O)C1=CC=C[N+]([C@@H]2O[C@H](COP(=O)([O-])OP(=O)([O-])OC[C@H]3O[C@@H](N4C=NC5=C4N=CN=C5N)[C@H](OP(=O)([O-])[O-])[C@@H]3O)[C@@H](O)[C@H]2O)=C1
- H(+) (MNXM1; mnx:PROTON), H, charge 1, SMILES [H+]
- germacra-1(10),4,11(13)-trien-12-al (MNXM2678; chebi:62091), C15H22O, charge 0, SMILES C=C(C=O)[C@H]1C/C=C(\C)CC/C=C(\C)CC1
- NADPH (MNXM738702; chebi:57783), C21H26N7O17P3, charge -4, SMILES NC(=O)C1=CN([C@@H]2O[C@H](COP(=O)([O-])OP(=O)([O-])OC[C@H]3O[C@@H](N4C=NC5=C4N=CN=C5N)[C@H](OP(=O)([O-])[O-])[C@@H]3O)[C@@H](O)[C@H]2O)C=CC1
EC numbers: 1.1.1.314 (Transferred entry: 1.14.14.95)

The same reaction in each source database:
- ModelSEED rxn16388 (R09546; germacra-1(10),4,11(13)-trien-12-ol:NADP+ oxidoreductase; germacrene A alcohol dehydrogenase): NADP + Germacra-1(10),4,11(13)-trien-12-ol = NADPH + H+ + Germacra-1(10),4,11(13)-trien-12-al
